Organism: Homo sapiens

Causal relations, from stimulus to outcome:
- Neuregulin (protein family: NRG2, NRG3, NRG1, NRG4) [extracellular] up-regulates the activity of ErbB receptor family (protein family) [receptor] by binding.
  Evidence (PMID 18415007; Homo sapiens): The neuregulin family consists of four genes, NRG1-4 which can each encode products containing a domain related to the epidermal growth factor family of ligands. they may be released by regulated proteolysis to act as soluble proteins which can interact and activate members of the EGF receptor family of receptor tyrosine kinases
- ErbB receptor family (protein family: EGFR, ERBB2, ERBB3, ERBB4) [receptor] up-regulates the activity of GRB2 by binding.
  Evidence (PMID 14967450; Homo sapiens): All erbb ligands and receptors couple to activation of the ras-mapk pathway, either directly through sh2 domain-mediated recruitment of grb-2 or indirectly through ptb domain-mediated binding of the shc adaptor
- ErbB receptor family (protein family) [receptor] up-regulates the activity of PI3K (complex) by binding.
  Evidence (PMID 17306385; Homo sapiens): Another phospholipid modifying signaling pathway activated by RTKs is the PI3K pathway. This heterodimeric enzyme comprises two subunits, the p85 regulatory subunit harboring two SH2 domains, and the p110 catalytic subunit. PI3K activation may be achieved by binding of its p85 regulatory subunit to an activated receptor. Alternatively, RTK signaling may activate the small G protein Ras, which in turn recruits PI3K to the plasma membrane and induces a stimulatory conformational change in the lipid kinase
- GRB2 (Growth factor receptor-bound protein 2) up-regulates the activity of SOS1 by relocalization.
  Evidence (PMID 10570290; Homo sapiens, U-937 cell; GRB2 associated guanine nucleotide exchange factor Sos activates Ras through the exchange of GDP for GTP): Grb2 binds and activates sos, which then activates ras, and this activates p110 independently of p85.
- PI3K (complex: PIK3R1, PIK3CA) up-regulates the quantity of PIP3 (small molecule) [receptor] by chemical modification.
  Evidence (PMID 24647478; Homo sapiens): Stimulation of tyrosine kinase receptors initiates a signaling cascade that activates pi3k. Activated pi3k uses pip2 to generate pip3, 24647478
- PIP3 (small molecule) [receptor] up-regulates the activity of PDPK1 by relocalization.
  Evidence (PMID 9637919; Chlorocebus aethiops): In response to PDGF, binding of ptdlns (3,4,5)p3 and/or ptdlns(3,4)p2 to the PH domain of PDK-1 causes its translocation to the plasma membrane where it co-localises with PKB, significantly contributing to the scale of PKB activation.
  Evidence (PMID 21798082; Homo sapiens): Pip3 acts in turn as a docking site for two kinases, phosphoinositide-dependent kinase 1 (PDK1) and AKT, and the subsequent phosphorylation of AKT at serine 308 by PDK1, leading to AKT activation.
- PIP3 (small molecule) [receptor] up-regulates the activity of AKT (protein family) by relocalization.
  Evidence (PMID 23633519; Homo sapiens, prostate gland cancer cell): Akt is a serine-threonine protein kinase that plays important roles in cell growth, proliferation and apoptosis. It is activated after binding to phosphatidylinositol phosphates pips) with phosphate groups at positions 3,4 and 3,4,5 on the inositol ring.
- PIP3 (small molecule) [receptor] up-regulates the activity of PDPK1 by chemical activation.
  Evidence (PMID 19951971; Homo sapiens): PIP3 recruits PDK1 and AKT to the plasma membrane, where PDK1 phosphorylates AKT on Thr308 in the activation loop of the kinase domain.
- SOS1 (Son of sevenless homolog 1) up-regulates the activity of HRAS as a guanine nucleotide exchange factor.
  Evidence (PMID 23132018; Homo sapiens): The enhancement of H-Ras GTP levels induced by oncogenic K-Ras was abrogated when the expression of endogenous Sos was suppressed, implicating Sos as an essential intermediate in the cross talk between oncogenic K-Ras and WT H-Ras.
- PDPK1 (3-phosphoinositide-dependent protein kinase 1) up-regulates the activity of AKT (protein family) by phosphorylation at Thr308 (KDGATMKtFCGTPEY).
  Evidence (PMID 15718470; Homo sapiens): Akt/PKB activation requires the phosphorylation of Thr308 in the activation loop by the phosphoinositide-dependent kinase 1 (PDK1) and Ser473 within the carboxyl-terminal hydrophobic motif by an unknown kinase.
  Evidence (PMID 15743829; Homo sapiens): 3-phosphoinositide-dependent kinase 1 (PDK1) phosphorylates the activation loop of a number of protein serine/threonine kinases of the AGC kinase superfamily, including protein kinase B (PKB; also called Akt),
  Evidence (PMID 12808134; Mus musculus): Akt1 and akt2 are phosphorylated and activated by the protein kinase pdk1 at thr-308 or thr-309, respectively, in the activation t-loop, and further activation occurs through phosphorylation at ser-473 or ser-474, respectively. In this paper, we demonstrate that this is indeed the case, and report the purification and initial characterization of a 3 phosphoinositide-dependent protein kinase, pdk1, which activates pkb by phosphorylating it at thr308. Akt is directly phosphorylated and activated by pdk1. Akt/pkb activation requires the phosphorylation of thr308 in the activation loop by the phosphoinositide-dependent kinase 1 (pdk1).
- HRAS (GTPase HRas) up-regulates BRAF by binding.
  Evidence (PMID 18098337; Homo sapiens): BRAF kinase is a downstream target of KRAS and activates the MAPK pathway.
  Evidence (PMID 7706312; Mus musculus, NIH-3T3 cell): Association of B-Raf with immobilized Ras occurred independently of prior stimulation of cells with serum, suggesting that primarily the production of GTP-Ras by mitogen stimulation is critical for the formation of B-Raf_GTP-Ras complexes.
- AKT (protein family: AKT1, AKT2, AKT3) up-regulates Survival (phenotype) (indirect).
  Evidence (PMID 16288293; Homo sapiens): Akt promotes both cell growth and cell survival by inactivating its downstream substrates including GSK3, BAD, FOXO and TSC2.
- BRAF (Serine/threonine-protein kinase B-raf) up-regulates the activity of MEK1/2 (protein family) by phosphorylation.
  Evidence (PMID 8131746; Mus musculus): Activation of mek family kinases requires phosphorylation of two conserved ser/thr residueserine residues 218 and 222 of human mek1 are the primary sites for phosphorylation by c-raf.
  Evidence (PMID 21900390; Homo sapiens): BRAFV600E has been shown to initiate thyroid follicular cell transformation. The BRAFV600E mutation disrupts the hydrophobic interaction, enabling the BRAF kinase to fold into a catalytically active formation, resulting in an almost 500-fold increase in kinase activity. Mutant BRAF can dimerize and activate MEK without Ras activation.
- MEK1/2 (protein family: MAP2K2, MAP2K1) up-regulates ERK1/2 (protein family) by phosphorylation.
  Evidence (PMID 11971971; Homo sapiens): Mapk1 is phosphorylated by map2k1/mek1 and map2k2/mek2 on thr-185 and tyr-187 in response to external stimuli like insulin or ngf. Both phosphorylations are required for activity.
- ERK1/2 (protein family: MAPK3, MAPK1) up-regulates Proliferation (phenotype) (indirect).
  Evidence (PMID 24743741; Homo sapiens): Activation of PDGFRα stimulates proliferation of PDGFRα(+) cells through PI3K-Akt and MEK2-MAPK signaling pathways, and aberrant accumulation of PDGFRα(+) cells was conspicuous in muscles of patients with both genetic and non-genetic muscle diseases.
  Evidence (PMID 20219869; Mus musculus): Furthermore, stimulation of myoblasts with CCL2, CCL3, or CCL4 was sufficient to induce phosphorylation and activation of ERK1/2. This outcome may be functionally important because ERK1/2 activation is a component of the pathway through which many mitogenic growth factors can stimulate cell proliferation.
  Evidence (PMID 19819937; Homo sapiens): In addition to the JAK2–STAT5 pathway, the Ras GTPase–extracellular signal-regulated kinase (Ras–ERK) pathway has also been implicated in signaling of IL-5 and is important for IL-5-dependent cell survival, proliferation and differentiation of eosinophils.

Genes: AKT1, AKT2, AKT3, BRAF, EGFR, ERBB2, ERBB3, ERBB4, GRB2, HRAS, MAP2K1, MAP2K2, MAPK1, MAPK3, NRG1, NRG2, NRG3, NRG4, PDPK1, PIK3CA, PIK3R1, SOS1

Pathway: ErbB receptors in cancer
SIGNOR pathway: SIGNOR-ES